N-cinnamoyl-5,6-dehydro-4-hydroxyindolidin-2,7-dione
Drosophila melanogaster, Comparative Toxicogenomics Database, MeSH C582837

Interactions in context:
- N-cinnamoyl-5,6-dehydro-4-hydroxyindolidin-2,7-dione inhibits the reaction [Rotenone results in increased expression of SOD1 mRNA] (PMID 36410467)

Effects on cell and tissue processes:
- N-cinnamoyl-5,6-dehydro-4-hydroxyindolidin-2,7-dione inhibits the reaction [Rotenone results in increased membrane lipid catabolic process], in Brain (PMID 36410467)
